Reaction: 2,3-dihydroxybenzoate + L-serine = 2,3-dihydroxybenzoylserine + H2O
Not balanced or not checked.
Compounds:
- 2,3-dihydroxybenzoate (MNXM455; chebi:36654), C7H5O4, charge -1, SMILES O=C([O-])C1=C(O)C(O)=CC=C1
- L-serine (MNXM737787; chebi:33384), C3H7NO3, charge 0, SMILES [NH3+][C@@H](CO)C(=O)[O-]
- 2,3-dihydroxybenzoylserine (MNXM729154; seedM:cpd15332)
- H2O (WATER; mnx:WATER), H2O, charge 0, SMILES [H]O[H]

The same reaction in each source database:
- ModelSEED: H2O + 2,3-dihydroxybenzoylserine = L-Serine + 2,3-Dihydroxybenzoate

Names: 2,3-dihydroxybenzoylserine hydrolase; DHBSH

Source identifiers: ModelSEED rxn08328
MetaNetX MNXR153337
